Ligand: Cklf
Organism: Mus musculus
Protein name: Chemokine-like factor

Receptors in cell-cell communication lists:
- Ccr4 (C-C chemokine receptor type 4): listed by ConnectomeDB2025, LIANA mouse consensus; inferred from the human pair; PMID 16137713
- Lrp6 (Low-density lipoprotein receptor-related protein 6): listed by LIANA mouse consensus